Arachidonic acid metabolism in an organism that the file does not name
Subsystem of OptFlux repository model iCM925, a genome-scale metabolic model of an organism that the file does not name. It holds 2 reactions and 2 genes.

1. GT15HPETEOR
   15HPET + 2 gthrd + h => gthox + h2o + hete  (cytoplasm)
   Genes: Cbei_0389 or Cbei_0777

2. GT5HPETEOR
   5HPET + 2 gthrd + h <=> 5hete + gthox + h2o  (cytoplasm)
   Genes: Cbei_0389 or Cbei_0777